Protein: Hipk2 (homeodomain interacting protein kinase 2)
Organism: Mus musculus
Source: PhosphoSitePlus regulatory sites
Protein type: EC 2.7.11.1; KINASE; Kinase, protein; Protein kinase, CMGC; Protein kinase, Ser/Thr (non-receptor)
UniProt: Q9QZR5

Modified sites with a known effect (1):
- Y361 phosphorylation: SKAVCSTyLQSRYYR | domain Pkinase | function: intracellular localization; phosphorylation | note: induces phosphorylation of HIPK2 substrates, inhibits HIPK2 aggresome accumulation | PMID 23485397
